Gluconeogenesis in Chlorobium phaeovibrioides (strain DSM 265 / 1930) (Prosthecochloris vibrioformis (strain DSM 265))

Class: Carbohydrate biosynthesis

Member: Triosephosphate isomerase, gene tpiA (Cvib_1275), UniProt A4SFM8, EC 5.3.1.1
  D-glyceraldehyde 3-phosphate = dihydroxyacetone phosphate [RHEA:18585]
  Location: Cytoplasm
  Evidence for the pathway: by sequence model
